juiL, F420-dependent oxidoreductase (MITE MITE0000124; uniprot A0A7G8Z072, genpept QNL10607.1)

Organism: Streptomyces sampsonii
Cluster: julichrome Q6.6 (MIBiG BGC0002514)

Reaction 1: reduction
  CC(=O)Cc1cc2cccc(O)c2c(O)c1C(=O)C[C@H](C)O => C[C@H](O)CC(=O)c1c(C[C@@H](C)O)cc2cccc(O)c2c1O [intermediate]
  reaction SMARTS: [#6:3]-[#6@H:2](-[#8:1])-[#6:4]-[#6:5](=[O:6])-[c:7]1[c:8](-[#6:19]-[#6:20](-[#6:21])=[O:22])[c:9][c:10]2[c:11][c:12][c:13][c:14](-[#8:15])[c:16]2[c:17]1-[#8:18]>>[#6:3]-[#6@H:2](-[#8:1])-[#6:4]-[#6:5](=[O:6])-[c:7]1[c:8](-[#6:19]-[#6@@H:20](-[#6:21])-[#8:22])[c:9][c:10]2[c:11][c:12][c:13][c:14](-[#8:15])[c:16]2[c:17]1-[#8:18]
  evidence: Knock-out studies; doi:10.1021/acs.orglett.0c02469

References: doi:10.1021/acs.orglett.0c02469